tetrahydromethanopterin:alpha-L-glutamate ligase
KEGG ortholog K15740
Symbol: mptN
EC: 6.3.2.33

[Reactions catalysed]
* ATP + 5,6,7,8-Tetrahydromethanopterin + L-Glutamate <=> ADP + Orthophosphate + Tetrahydrosarcinapterin (R09594)

[Pathways]
* Folate biosynthesis (map00790)
* Biosynthesis of cofactors (map01240)

[Functional classification]
* Enzymes > 6. Ligases > 6.3  Forming carbon-nitrogen bonds > 6.3.2  Acid-D-amino-acid ligases (peptide synthases) > 6.3.2.33  tetrahydrosarcinapterin synthase

[Cross-references]
* COG: COG0189

[References]
* Li H et al. Glutathione synthetase homologs encode alpha-L-glutamate ligases for methanogenic coenzyme F420 and tetrahydrosarcinapterin biosyntheses. Proc Natl Acad Sci U S A 100:9785-90 (2003) doi:10.1073/pnas.1733391100
